Drug: Ethopabate (USP)
KEGG drug D08916

## Properties
Formula: C12H15NO4
Exact mass: 237.1001
Mol weight: 237.25

## Efficacy
Coccidiostat

## Comment
veterinary medicine

## Cross-references
CAS: 59-06-3
PubChem: 96025599
LigandBox: D08916
NIKKAJI: J4.596I
